One subsystem of Sco-GEM, a genome-scale metabolic model of Streptomyces coelicolor A3(2): 1 reaction and 1 gene.
The model file names no subsystems; reactions are grouped by the subsystem or pathway that their identifiers have in BiGG, VMH, KEGG or MetaCyc, so a group may be only a fragment of its pathway.

reaction | equation | compartment | EC | gene rule | PMID
4-amino-5-hydroxymethyl-2-methylpyrimidine synthetase | 5-amino-1-(5-phospho-D-ribosyl)imidazole + 2 H+ => 4-Amino-5-hydroxymethyl-2-methylpyrimidine + Glycolaldehyde + Phosphate | cytoplasm | - | SCO3928 | -

Subsystem: Thiamine metabolism